MNXR187169: reaction in the MetaNetX namespace

Reaction: Flavanols + D-glucose = a flavonol 3-O-beta-D-glucoside + H2O
Not balanced or not checked.

The same reaction in each source database:
- ModelSEED rxn46940: H2O + Flavonol-3-O-B-D-Glucosides = D-Glucose + Flavanols
